MNXR159500: reaction in the MetaNetX namespace

Reaction: Myristoyllysylphophatidylglycerol + H2O = Phosphatidylglycerol ditetradecanoyl + L-lysine
Not balanced or not checked.
Compounds:
- Myristoyllysylphophatidylglycerol (MNXM1093404; biggM:myrphgl)
- H2O (WATER; mnx:WATER), H2O, charge 0, SMILES [H]O[H]
- Phosphatidylglycerol ditetradecanoyl (MNXM1093980; biggM:phosglcditetdec)
- L-lysine (MNXM1364268; chebi:32551), C6H15N2O2, charge 1, SMILES [NH3+]CCCC[C@H]([NH3+])C(=O)[O-]

The same reaction in each source database:
- BiGG LYST2: H2O H2O + Myristoyllysylphophatidylglycerol = L-Lysine + Phosphatidylglycerol ditetradecanoyl
